# Triazole antifungal
KEGG drug group DG01523

Class
  Antifungal

Members
  Fluconazole
  D00322  Fluconazole (JP18/USP/INN)  <JP/US>
  D01429  Fosfluconazole (JAN/INN)  <JP>
  D00350  Itraconazole (JP18/USP)  <JP/US>
  D00578  Voriconazole (JP18/USP/INN)  <JP/US>
  D02555  Posaconazole (JAN/USAN/INN)  <JP/US>
  D10750  Isavuconazole (INN)
  D11785  Oteseconazole (USAN/INN)  <US>
  D10021  Efinaconazole (JAN/USAN/INN)  <JP/US>
  Ravuconazole
  D02556  Ravuconazole (prop.INN)
  D10762  Fosravuconazole L-lysine ethanolate (JAN)  <JP>
  D00888  Terconazole (USP/INN)  <US>
  D02585  Vibunazole
  D02586  Alteconazole (INN)
  D03023  Azaconazole (USAN/INN)
  D05800  Saperconazole (USAN/INN)
  D06630  Pramiconazole (USAN/INN)
  D09702  Albaconazole (USAN/INN)
  D12326  Opelconazole (USAN/INN)
